TMEM39B (transmembrane protein 39B)
Signalling relations curated in SPIKE. Organism: Homo sapiens.

- Interacts with: NAGS (IP) [PMID 16169070]